# mmu-miR-7223-5p

Organism: Mus musculus
Source: miRTarBase
Content: experimentally tested microRNA to target interactions; genes are those of the organism named

Repressed targets with strong evidence (2):
- Aff4 (AF4/FMR2 family, member 4): Luciferase reporter assay, Western blotting, qRT-PCR, In situ hybridization; PMID 31848327
- Pik3r1 (phosphoinositide-3-kinase regulatory subunit 1): Luciferase reporter assay, Western blotting, qRT-PCR, In situ hybridization; PMID 31848327
